Peptidoglycan biosynthesis in Listeria welshimeri serovar 6b (strain ATCC 35897 / DSM 20650 / CCUG 15529 / CIP 8149 / NCTC 11857 / SLCC 5334 / V8)

Class: Cell wall biogenesis

Member: D-alanine--D-alanine ligase, gene ddl (lwe0848), UniProt A0AGY4, EC 6.3.2.4
  2 D-alanine + ATP = D-alanyl-D-alanine + ADP + phosphate + H(+) [RHEA:11224]
  Cofactors: Mg(2+), Mn(2+)
  Location: Cytoplasm
  Function: Cell wall formation.
  Evidence for the pathway: by sequence model
Member: Phospho-N-acetylmuramoyl-pentapeptide-transferase, gene mraY (lwe2051), UniProt A0AKD7, EC 2.7.8.13
  UDP-N-acetyl-alpha-D-muramoyl-L-alanyl-gamma-D-glutamyl-meso-2,6-diaminopimeloyl-D-alanyl-D-alanine + di-trans,octa-cis-undecaprenyl phosphate = di-trans,octa-cis-undecaprenyl diphospho-N-acetyl-alpha-D-muramoyl-L-alanyl-D-glutamyl-meso-2,6-diaminopimeloyl-D-alanyl-D-alanine + UMP [RHEA:28386]
  Cofactors: Mg(2+)
  Location: Cell membrane; Multi-pass membrane protein
  Evidence for the pathway: by sequence model
Member: UDP-N-acetylenolpyruvoylglucosamine reductase, gene murB (lwe1437), UniProt A0AIM3, EC 1.3.1.98
  UDP-N-acetyl-alpha-D-muramate + NADP(+) = UDP-N-acetyl-3-O-(1-carboxyvinyl)-alpha-D-glucosamine + NADPH + H(+) [RHEA:12248]
  Cofactors: FAD
  Location: Cytoplasm
  Function: Cell wall formation.
  Evidence for the pathway: by sequence model
Member: UDP-N-acetylmuramate--L-alanine ligase, gene murC (lwe1621), UniProt A0AJ57, EC 6.3.2.8
  UDP-N-acetyl-alpha-D-muramate + L-alanine + ATP = UDP-N-acetyl-alpha-D-muramoyl-L-alanine + ADP + phosphate + H(+) [RHEA:23372]
  Location: Cytoplasm
  Function: Cell wall formation.
  Evidence for the pathway: by sequence model
Member: UDP-N-acetylglucosamine--N-acetylmuramyl-(pentapeptide) pyrophosphoryl-undecaprenol N-acetylglucosamine transferase, gene murG (lwe2049), UniProt A0AKD5, EC 2.4.1.227
  di-trans,octa-cis-undecaprenyl diphospho-N-acetyl-alpha-D-muramoyl-L-alanyl-D-glutamyl-meso-2,6-diaminopimeloyl-D-alanyl-D-alanine + UDP-N-acetyl-alpha-D-glucosamine = di-trans,octa-cis-undecaprenyl diphospho-[N-acetyl-alpha-D-glucosaminyl-(1->4)]-N-acetyl-alpha-D-muramoyl-L-alanyl-D-glutamyl-meso-2,6-diaminopimeloyl-D-alanyl-D-alanine + UDP + H(+) [RHEA:31227]
  Location: Cell membrane; Peripheral membrane protein; Cytoplasmic side
  Evidence for the pathway: by sequence model
Member: Glutamate racemase, gene murI (lwe1192), UniProt A0AHX8, EC 5.1.1.3
  L-glutamate = D-glutamate [RHEA:12813]
  Function: Provides the (R)-glutamate required for cell wall biosynthesis.
  Evidence for the pathway: by sequence model
